GMPS (Homo sapiens): relations recorded in PhosphoSitePlus

GMPS has its phosphorylation controlled by CDK1 [PMID 17924679, 18234856, 19276368, 19690332, 20068231, 21712546 and 9 more].